Pathway figure: KMUP-1 on the adipocyte development in 3T3-L1 cells
Paper: KMUP-1, a GPCR Modulator, Attenuates Triglyceride Accumulation Involved MAPKs/Akt/PPARγ and PKA/PKG/HSL Signaling in 3T3-L1 Preadipocytes. Chung-Pin Liu, et al. Molecules. 2018 Oct;23(10):2433. PMC6222827, F8

Caption: Proposed mechanism of action of the GPCR modulator KMUP-1 on the adipocyte development in 3T3-L1 cells. KMUP-1 reduces adipogenesis by inhibiting insulin-mediated MAPKs and the p-Akt/PPARγ signaling pathway and induces lipolysis by activating PKA/PKG mediated p-HSL activation, which stimulates the catabolism of TGs. † the adipogenesis gene is not measured.
